Fatty acid beta-oxidation in Escherichia coli O7:K1 (strain IAI39 / ExPEC)

Class: Lipid metabolism

Member: Fatty acid oxidation complex subunit alpha, gene fadB (ECIAI39_3149), UniProt B7NV20, EC 4.2.1.17, 5.1.2.3, 5.3.3.8, 1.1.1.35
  a (3S)-3-hydroxyacyl-CoA + NAD(+) = a 3-oxoacyl-CoA + NADH + H(+) [RHEA:22432]
  a (3S)-3-hydroxyacyl-CoA = a (2E)-enoyl-CoA + H2O [RHEA:16105]
  a 4-saturated-(3S)-3-hydroxyacyl-CoA = a (3E)-enoyl-CoA + H2O [RHEA:20724]
  (3S)-3-hydroxybutanoyl-CoA = (3R)-3-hydroxybutanoyl-CoA [RHEA:21760]
  a (3Z)-enoyl-CoA = a 4-saturated (2E)-enoyl-CoA [RHEA:45900]
  a (3E)-enoyl-CoA = a 4-saturated (2E)-enoyl-CoA [RHEA:45228]
  Function: Involved in the aerobic and anaerobic degradation of long-chain fatty acids via beta-oxidation cycle. Catalyzes the formation of 3-oxoacyl-CoA from enoyl-CoA via L-3-hydroxyacyl-CoA. It can also use D-3-hydroxyacyl-CoA and cis-3-enoyl-CoA as substrate.
  Evidence for the pathway: by sequence model
Member: 3-ketoacyl-CoA thiolase, gene fadI (ECIAI39_2494), UniProt B7NP25, EC 2.3.1.16
  an acyl-CoA + acetyl-CoA = a 3-oxoacyl-CoA + CoA [RHEA:21564]
  Location: Cytoplasm
  Evidence for the pathway: by sequence model
Member: Fatty acid oxidation complex subunit alpha, gene fadJ (ECIAI39_2493), UniProt B7NP24, EC 4.2.1.17, 5.1.2.3, 1.1.1.35
  a (3S)-3-hydroxyacyl-CoA = a (2E)-enoyl-CoA + H2O [RHEA:16105]
  a 4-saturated-(3S)-3-hydroxyacyl-CoA = a (3E)-enoyl-CoA + H2O [RHEA:20724]
  a (3S)-3-hydroxyacyl-CoA + NAD(+) = a 3-oxoacyl-CoA + NADH + H(+) [RHEA:22432]
  (3S)-3-hydroxybutanoyl-CoA = (3R)-3-hydroxybutanoyl-CoA [RHEA:21760]
  Location: Cytoplasm
  Function: Catalyzes the formation of a hydroxyacyl-CoA by addition of water on enoyl-CoA. Also exhibits 3-hydroxyacyl-CoA epimerase and 3-hydroxyacyl-CoA dehydrogenase activities.
  Evidence for the pathway: by sequence model
